Ligand: acetazolamide
Type: synthetic organic, approved drug

Targets:
carbonic anhydrase 1 [CA1] (inhibitor, inhibition; pKi 6.6; human; PMID 15546717, 15686894, 20605094)
carbonic anhydrase 12 [CA12] (inhibitor, inhibition; pKi 8.2; human; PMID 15686894, 20605094)
carbonic anhydrase 13 [Ca13] (inhibitor, inhibition; pKi 7.8; mouse; PMID 20605094)
carbonic anhydrase 14 [CA14] (inhibitor, inhibition; pKi 7.4-7.6; human; PMID 15454239, 20605094)
carbonic anhydrase 4 [CA4] (inhibitor, inhibition; pKi 7.1-7.6; human; PMID 15603956, 20605094)
carbonic anhydrase 7 [CA7] (inhibitor, inhibition; pKi 8.6; human; PMID 20605094)